MNXR105820: Y+LAT2 Utilized transport

Reaction: L-asparagine [side 1] + Na(+) [side 2] + L-isoleucine [side 2] = L-asparagine [side 2] + Na(+) [side 1] + L-isoleucine [side 1]
Mass and charge balanced. Transport between compartments.
Compounds:
- L-asparagine (MNXM1107821; chebi:58048), C4H8N2O3, charge 0, SMILES NC(=O)C[C@H]([NH3+])C(=O)[O-]
- Na(+) (MNXM27; chebi:29101), Na, charge 1, SMILES [Na+]
- L-isoleucine (MNXM728337; chebi:58045), C6H13NO2, charge 0, SMILES CC[C@H](C)[C@H]([NH3+])C(=O)[O-]

The same reaction in each source database:
- BiGG r1908 (Y+LAT2 Utilized transport): L-Isoleucine [cytosol] + Sodium [cytosol] + L-Asparagine [extracellular] = L-Asparagine [cytosol] + L-Isoleucine [extracellular] + Sodium [extracellular]
- VMH r1908: Sodium [extracellular] + L-asparagine [cytosol] + L-isoleucine [extracellular] => Sodium [cytosol] + L-asparagine [extracellular] + L-isoleucine [cytosol]
